Candidate Homo sapiens genes, from OCR of the figure and alias matching: PHGDH, PSAT1, PSPH

Caption: The serine synthesis pathway and its key inhibitors. Both serine uptake and de novo synthesis are crucial for tumor growth. NCT‐503, PH‐719, PH‐755, PKUMDL‐WQ‐2101, and BI‐4916 are potent inhibitors of PHGDH, the rate‐limiting enzyme in the serine synthesis pathway. Additionally, serine and glycine depletion has been shown to be an effective strategy for cancer treatment
Paper: The Landscape of Cancer Metabolism as a Therapeutic Target. Kenji Ohshima, et al. Pathol Int. 2025 Jun 24;75(8). PMC12379188, F4
Pathway figure: Serine synthesis pathway and its key inhibitors
